CYTH2 (Homo sapiens): relations recorded in PhosphoSitePlus

CYTH2 has its phosphorylation controlled by AKT1 [PMID 24303080]; PRKCA [PMID 10531036, 18042453, 20153292, 24083777, 24303080].